MNXR147483: rubredoxin--NAD(+) reductase

Reaction: NADH + 2 an oxidized rubredoxin = H(+) + 2 a reduced rubredoxin + NAD(+)
Mass and charge balanced.
Compounds:
- NADH (MNXM10; chebi:57945), C21H27N7O14P2, charge -2, SMILES NC(=O)C1=CN([C@@H]2O[C@H](COP(=O)([O-])OP(=O)([O-])OC[C@H]3O[C@@H](N4C=NC5=C4N=CN=C5N)[C@H](O)[C@@H]3O)[C@@H](O)[C@H]2O)C=CC1
- an oxidized rubredoxin (MNXM739054; metacycM:Oxidized-Rubredoxins), Fe*8, charge 3, SMILES [*][*][Fe+3]([*][*])([*][*])[*][*]
- H(+) (MNXM1; mnx:PROTON), H, charge 1, SMILES [H+]
- a reduced rubredoxin (MNXM739106; metacycM:Reduced-Rubredoxins), Fe*8, charge 2, SMILES [*][*][Fe+2]([*][*])([*][*])[*][*]
- NAD(+) (MNXM8; chebi:57540), C21H26N7O14P2, charge -1, SMILES NC(=O)C1=CC=C[N+]([C@@H]2O[C@H](COP(=O)([O-])OP(=O)([O-])OC[C@H]3O[C@@H](N4C=NC5=C4N=CN=C5N)[C@H](O)[C@@H]3O)[C@@H](O)[C@H]2O)=C1
EC numbers: 1.18.1.1 (rubredoxin--NAD(+) reductase)

The same reaction in each source database:
- MetaCyc RUBREDOXIN--NAD+-REDUCTASE-RXN: NAD+ + 2 a reduced rubredoxin + H+ <= NADH + 2 an oxidized rubredoxin
